CDH10 (Homo sapiens): relations recorded in Comparative Toxicogenomics Database
Pathway Commons computed the links between genes from records about chemicals. Many just mean that two genes share a chemical or a treatment in the cited papers.

CDH10 has its expression controlled by BMP4 [PMID 34480604]; EGF [PMID 34480604]; FGF1 [PMID 34480604]; FGF2 [PMID 34480604]; FGF9 [PMID 34480604]; HGF [PMID 34480604]; INHBA [PMID 34480604]; NOG [PMID 27188386]; WNT3A [PMID 34480604].
CDH10 is affected by 2-palmitoylglycerol [PMID 37199045]; CGP 52608 [PMID 28238834]; CHIR 99021 [PMID 34480604]; Delta(9)-tetrahydrocannabinol [PMID 29691375]; L-ascorbic acid [PMID 34480604]; L-ascorbic acid 2-phosphate [PMID 34480604]; N-methyl-4-phenylpyridinium [PMID 24810058]; XAV939 [PMID 34480604]; aflatoxin B1 [PMID 20106945, 27153756]; all-trans-retinoic acid [PMID 21934132]; antimycin A [PMID 33512557]; arotinoid acid [PMID 34480604]; benzo[a]pyrene [PMID 20106945, 22316170, 32234424]; bis(2-ethylhexyl) phthalate [PMID 31163220]; cisplatin [PMID 27392435]; cortisol [PMID 34480604]; cyclosporin A [PMID 20106945]; deguelin [PMID 33512557]; dorsomorphin [PMID 27188386]; fenpyroximate [PMID 33512557]; mercury dibromide [PMID 26272509, 27188386]; methylmercury chloride [PMID 28001369]; panobinostat [PMID 26272509, 27188386]; paracetamol [PMID 29067470]; phenylmercury acetate [PMID 26272509, 27188386].
CDH10 is affected by picoxystrobin [PMID 33512557]; potassium chromate [PMID 22714537]; pyrimidifen [PMID 33512557]; ribonucleotide; rotenone [PMID 29955902, 33512557]; silicon dioxide [PMID 25895662]; sulforaphane [PMID 31838189]; sunitinib [PMID 31533062]; tebufenpyrad [PMID 33512557]; temozolomide [PMID 31758290]; thifluzamide [PMID 33512557]; trichostatin A [PMID 24935251]; triclosan [PMID 30510588]; valproic acid [PMID 23179753, 24383497, 25192806, 25979313, 26272509, 27188386 and 2 more].
CDH10 is in a complex with RORA.